Biosynthesis of sorangicin A in Sorangium cellulosum

Organism: Sorangium cellulosum (NCBI taxon 56)
Biosynthetic class: PKS, Trans-AT type I
Locus: HM584908.1. Evidence linking the locus to the compound: Knock-out studies
Annotation: completeness complete, quality questionable.

Compounds
- sorangicin A: C47H66O11, 806.4605 Da; SMILES CC(CCCCC(O)=O)\C=C(/C)C1OC2C\C=C\CC\C=C\C(O)C(O)[C@H]3C[C@H](O)C(C)C(C\C=C\[C@@H]4O[C@@H]5C[C@@H](O[C@@H]5\C=C\C=C/C=C\C(=O)OC1C=C2)[C@H]4C)O3; bioactivity: antibacterial; database ids npatlas:NPA0537

Genes, in cluster order
- ADN68495.1 (778 aa, + strand): hypothetical protein
- ADN68496.1 (550 aa, + strand): hypothetical protein
- sorJ (ADN68485.1; 473 aa, - strand): SorJ. predicted role: transport
- sorK (ADN68486.1; 408 aa, - strand): SorK
- sorL (ADN68487.1; 708 aa, - strand): SorL
- sorM (ADN68497.1; 1102 aa, - strand): SorM
- sorN (ADN68488.1; 469 aa, - strand): enoyl reductase. role: scaffold biosynthesis
- sorO (ADN68489.1; 623 aa, + strand): tandem acyl transferase and enoyl reductase. role: activation / processing; domain order PKS_AT - PKS_AT
- sorP (ADN68490.1; 508 aa, + strand): SorP. predicted role: biosynthetic, additional
- sorQ (ADN68491.1; 661 aa, + strand): SorQ. predicted role: biosynthetic, additional; domains GATase_7, Asn_synthase
- sorA (ADN68476.1; 8044 aa, + strand): sorA. role: scaffold biosynthesis; domain order PKS_KS(Trans-AT-KS) - Trans-AT_docking - PKS_DH2 - PKS_KR - PP-binding - PKS_KS(Trans-AT-KS) - Trans-AT_docking - PKS_PP - PKS_PP - PKS_KS(Trans-AT-KS) - Trans-AT_docking - PKS_DH2 - PKS_KR - cMT - PKS_PP - PKS_KS(Trans-AT-KS) - Trans-AT_docking - PKS_KR - PP-binding - PKS_KS(Trans-AT-KS) - Trans-AT_docking - ACP_beta - PKS_KS(Trans-AT-KS) - Trans-AT_docking - PKS_KR - ACP - PKS_KS(Trans-AT-KS)
- sorB (ADN68477.1; 4956 aa, + strand): SorB. role: scaffold biosynthesis; domain order PKS_DH2 - PP-binding - PKS_DH2 - PKS_KS(Trans-AT-KS) - Trans-AT_docking - PS - PP-binding - PKS_KS(Trans-AT-KS) - Trans-AT_docking - PKS_DH2 - PKS_PP - PKS_KS(Trans-AT-KS) - Trans-AT_docking - PKS_DH2 - PKS_KR - PP-binding - PKS_KS(Trans-AT-KS) - Trans-AT_docking
- sorC (ADN68478.1; 1638 aa, + strand): SorC. role: scaffold biosynthesis; domain order PKS_DH2 - PP-binding - PKS_KS(Trans-AT-KS) - Trans-AT_docking - PKS_KR
- sorD (ADN68479.1; 3101 aa, + strand): SorD. role: scaffold biosynthesis; domain order cMT - ACP_beta - ACP_beta - PKS_KS(Trans-AT-KS) - Trans-AT_docking - PKS_KR - PP-binding - PKS_KS(Trans-AT-KS) - Trans-AT_docking - PKS_KR
- sorE (ADN68480.1; 5205 aa, + strand): SorE. role: scaffold biosynthesis; domain order cMT - PKS_PP - PKS_KS(Trans-AT-KS) - Trans-AT_docking - PKS_DH2 - PS - PKS_KR - PKS_PP - PKS_KS(Trans-AT-KS) - Trans-AT_docking - PKS_DH2 - PKS_KR - PKS_PP - PKS_KS(Trans-AT-KS) - Trans-AT_docking - PKS_DH2 - PKS_KR
- sorF (ADN68481.1; 424 aa, + strand): SorF. predicted role: biosynthetic, additional; domains MGT
- sorG (ADN68482.1; 2679 aa, + strand): sorG. role: scaffold biosynthesis; domain order cMT - ACP_beta - PKS_KS(Trans-AT-KS) - Trans-AT_docking - PP-binding - PKS_KS(Trans-AT-KS) - Trans-AT_docking - PKS_DH2 - PS
- sorH (ADN68483.1; 3885 aa, + strand): sorH. role: scaffold biosynthesis; domain order PKS_KR - PKS_PP - PKS_KS(Trans-AT-KS) - Trans-AT_docking - PKS_DH2 - PKS_KR - PKS_PP - PKS_KS(Trans-AT-KS) - Trans-AT_docking - PKS_KR - ACP - PKS_KS(Trans-AT-KS)
- sorI (ADN68484.1; 2608 aa, + strand): sorI. role: scaffold biosynthesis; domain order PKS_DH2 - PP-binding - PKS_KS(Trans-AT-KS) - Trans-AT_docking - PKS_DH2 - PKS_KR - PKS_PP - PKS_KS(Trans-AT-KS) - PKS_DHt
- sorR (ADN68492.1; 383 aa, + strand): SorR
- sorS (ADN68493.1; 404 aa, + strand): SorS
- sorT (ADN68494.1; 597 aa, + strand): SorT
- sorU (ADN68498.1; 460 aa, + strand): SorU. predicted role: transport

Assembly line
Module 1 on sorA (PKS trans at): ketosynthase - ketoreductase (stereochemistry B) - dehydratase - ACP
Module 2 on sorA (PKS trans at): ketosynthase - ACP
Module 3 on sorA (PKS trans at): ketosynthase - ketoreductase (stereochemistry B) - dehydratase - methyltransferase - ACP
Module 4 on sorA (PKS trans at): ketosynthase - ketoreductase (stereochemistry B) - ACP
Module 5 on sorA (PKS trans at): ketosynthase - ACP
Module 6 on sorA (PKS trans at): ketosynthase - ketoreductase (stereochemistry B) - ACP
Module 7 on sorA, sorB (PKS trans at): ketosynthase - dehydratase - ACP
Module 8 on sorB (PKS trans at): ketosynthase - dehydratase - ACP
Module 9 on sorB (PKS trans at): ketosynthase - dehydratase - ACP
Module 10 on sorB (PKS trans at): ketosynthase - ketoreductase (stereochemistry B) - dehydratase - ACP
Module 11 on sorB, sorC (PKS trans at): ketosynthase - dehydratase - ACP
Module 12 on sorC, sorD (PKS trans at): ketosynthase - ketoreductase (stereochemistry B) - methyltransferase - ACP
Module 13 on sorD (PKS trans at): ketosynthase - ketoreductase (stereochemistry B) - ACP
Module 14 on sorD, sorE (PKS trans at): ketosynthase - ketoreductase (stereochemistry B) - methyltransferase - ACP
Module 15 on sorE (PKS trans at): ketosynthase - ketoreductase (stereochemistry A) - dehydratase - ACP
Module 16 on sorE (PKS trans at): ketosynthase - ketoreductase (stereochemistry B) - dehydratase - ACP
Module 17 on sorE, sorG (PKS trans at): ketosynthase - ketoreductase (stereochemistry B) - dehydratase - methyltransferase - ACP
Module 18 on sorG (PKS trans at): ketosynthase - ACP
Module 19 on sorG, sorH (PKS trans at): ketosynthase - dehydratase - ketoreductase (stereochemistry B) - ACP
Module 20 on sorH (PKS trans at): ketosynthase - ketoreductase (stereochemistry B) - dehydratase - ACP
Module 21 on sorH (PKS trans at): ketosynthase - ketoreductase (stereochemistry B) - ACP
Module 22 on sorH, sorI (PKS trans at): ketosynthase - dehydratase - ACP
Module 23 on sorI (PKS trans at): ketosynthase - ketoreductase (stereochemistry B) - dehydratase - ACP

References: PMID 20715267